Organism: Homo sapiens
Source: CORUM
Cell line: HeLa nuclear extracts
Purification: anti bait coimmunoprecipitation; protein cross-linking with a bifunctional reagent
Reference: PMID 10748159

Subunits (4):
- MLH1 (mutL homolog 1): DNA mismatch repair protein Mlh1
- MSH2 (mutS homolog 2): DNA mismatch repair protein Msh2
- MSH6 (mutS homolog 6): DNA mismatch repair protein Msh6
- PMS2 (PMS1 homolog 2, mismatch repair system component): Mismatch repair endonuclease PMS2

Complex: MSH2-MSH6-PMS2-MLH1 complex
The protein complex specifically binds to mismatched DNA. Interactions occur without addition of ATP.
Synonyms: MMR complex 2
Functions: DNA binding; nucleus; DNA repair; DNA damage response
